RHEA:23764: diphosphate--serine phosphotransferase

Enzyme classification: EC 2.7.1.80, diphosphate--serine phosphotransferase
Equation: L-serine + diphosphate = O-phospho-L-serine + phosphate + H(+)
Left side:
- L-serine [L-serine zwitterion]: CHEBI:33384; formula C3H7NO3, charge 0; SMILES [NH3+][C@@H](CO)C(=O)[O-]
- diphosphate [diphosphate(3−)]: CHEBI:33019; formula HO7P2, charge -3; SMILES O=P([O-])([O-])OP(=O)([O-])O
Right side:
- O-phospho-L-serine [O-phosphonato-L-serine(2−)]: CHEBI:57524; formula C3H6NO6P, charge -2; SMILES [NH3+][C@@H](COP(=O)([O-])[O-])C(=O)[O-]
- phosphate [hydrogenphosphate]: CHEBI:43474; formula HO4P, charge -2; SMILES O=P([O-])([O-])O
- H(+) [hydron]: CHEBI:15378; formula H, charge 1; SMILES [H+]
Reaction SMILES (left to right): [NH3+][C@@H](CO)C(=O)[O-].O=P([O-])([O-])OP(=O)([O-])O>>[NH3+][C@@H](COP(=O)([O-])[O-])C(=O)[O-].O=P([O-])([O-])O.[H+]
Status: approved, chemically balanced.
Gene Ontology function: GO:0047332 diphosphate-serine phosphotransferase activity
Cross-references: MetaCyc 2.7.1.80-RXN; KEGG R00584

Literature: PMID:4337852
